Data on one enzyme class from the literature (BRENDA) (part 4 of 4)
Reaction: UDP-alpha-D-galactose + N-acetyl-D-glucosamine = UDP + N-acetyllactosamine

Ramakrishnan, B.; Moncrief, A.J.; Davis, T.A.; Holland, L.A.; Qasba, P.K. Investigations on beta1,4-galactosyltransferase I using 6-sulfo-GlcNAc as an acceptor sugar substrate (2013), Glycoconj. J., 30, 835-842.
Organisms: Bos taurus
Natural substrates and products: UDP-alpha-D-galactose + N-acetyl-D-glucosamine -> UDP + N-acetyllactosamine
Substrates and products: UDP-alpha-D-galactose + 4-methylumbelliferyl-6-sulfo-N-acetyl-beta-D-glucosaminide -> ? (substrate with very low efficiency); UDP-alpha-D-galactose + 6-sulfo-N-acetyl-beta-D-glucosamine -> ? (substrate with very low efficiency)
Metals and ions: Mn2+ (required)
KM: 0.09 mM for 4-methylumbelliferyl-6-sulfo-N-acetyl-beta-D-glucosaminide (at 37°C, pH not specified in the publication); 0.23 mM for UDP-alpha-D-galactose (at 37°C, pH not specified in the publication); 1.7 mM for 6-sulfo-N-acetyl-beta-D-glucosamine (at 37°C, pH not specified in the publication)
Crystal structure: mutant enzyme C342T/M344H, hanging drop vapor diffusion method, using 100 mM MES-NaOH buffer pH 6.5, 1.8 M ammonium sulfate and 10% (v/v) 1, 4-dioxane

Chatterjee, S.B.; Hou, J.; Bandaru, V.V.R.; Pezhouh, M.K.; Syed Rifat Mannan, A.A.; Sharma, R. Lactosylceramide synthase beta-1,4-GalT-V A novel target for the diagnosis and therapy of human colorectal cancer (2019), Biochem. Biophys. Res. Commun., 508, 380-386 .
Organisms: Homo sapiens
Natural substrates and products: UDP-alpha-D-galactose + N-acetyl-D-glucosamine -> UDP + N-acetyllactosamine
Inhibitors (-): D-threo-1-phenyl-2-decanoylamino-3-morpholino-1-propanol (potent inhibitor)
Expression: up-regulated (enzyme gene/protein expression is specifically increased in human colorectal cancer compared to visibly normal tissue)
Source tissue: colorectal cancer cell; HCT-116 cell
Application: medicine (the enzyme serves as a diagnostic and therapeutic biomarker for the progression of human colorectal cancer)

Jiang, J.; Wagner, G.K. An acceptor analogue of beta-1,4-galactosyltransferase Substrate, inhibitor, or both? (2017), Carbohydr. Res., 450, 54-59 .
Organisms: Bos taurus
Natural substrates and products: UDP-alpha-D-galactose + N-acetyl-D-glucosamine -> UDP + N-acetyllactosamine
Substrates and products: UDP-alpha-D-galactose + 1-(2-naphthyl) 2-acetamido-2-deoxy-beta-D-glucopyranoside -> UDP + ?
Metals and ions: Mn2+ (5 mM used in assay conditions)
Activators (+): bovine serum albumin (in the presence of 12.5 mg/ml bovine serum albumin, turnover rates increase approximately 2fold and Km values increase by approximately 4fold, for both N-acetyl-D-glucosamine and 1-(2-naphthyl) 2-acetamido-2-deoxy-beta-D-glucopyranoside)
Inhibitors (-): not inhibited by 1-(2-naphthyl) 2-acetamido-2-deoxy-beta-D-glucopyranoside
KM: 0.00008 mM for 1-(2-naphthyl) 2-acetamido-2-deoxy-beta-D-glucopyranoside (in the absence of bovine serum albumin, at pH 7.0 and 30°C); 0.0003 mM for 1-(2-naphthyl) 2-acetamido-2-deoxy-beta-D-glucopyranoside (in the presence of 12.5 mg/ml bovine serum albumin, at pH 7.0 and 30°C); 0.0004 mM for N-acetyl-D-glucosamine (in the absence of bovine serum albumin, at pH 7.0 and 30°C); 0.0015 mM for N-acetyl-D-glucosamine (in the presence of 12.5 mg/ml bovine serum albumin, at pH 7.0 and 30°C)
Source tissue: milk

Chen, F.; Chen, B.; Guan, W.; Chen, J.; Lv, Y.; Qiao, H.; Wang, C.; Zhang, Y. Metabolic transition of milk lactose synthesis and up-regulation by AKT1 in sows from late pregnancy to lactation (2017), Cell Biochem. Biophys., 75, 131-138 .
Organisms: Sus scrofa
Natural substrates and products: UDP-alpha-D-galactose + N-acetyl-D-glucosamine -> UDP + N-acetyllactosamine
Expression: up-regulated (mRNA expression for the enzyme gradually increases from pregnancy to the 1st day of lactation (day 1), and then to peak lactation (day 17))
Source tissue: mammary gland

Jiang, J.; Kanabar, V.; Padilla, B.; Man, F.; Pitchford, S.C.; Page, C.P.; Wagner, G.K. Uncharged nucleoside inhibitors of beta-1,4-galactosyltransferase with activity in cells (2016), Chem. Commun. (Camb.), 52, 3955-3958 .
Organisms: Homo sapiens
Natural substrates and products: UDP-alpha-D-galactose + N-acetyl-D-glucosamine -> UDP + N-acetyllactosamine
Substrates and products: no activity with 5-(indol-4-yl)-UDP-alpha-D-galactose
Metals and ions: Mn2+ (5 mM used in assay conditions)
Inhibitors (-): 1-((2R,3S,4R,5R)-tetrahydro-3,4-dihydroxy-5-(hydroxymethyl)furan-2-yl)-5-(1-methyl-1H-indol-4-yl)pyrimidine-2,4(1H,3H)-dione; 1-((2R,3S,4R,5R)-tetrahydro-3,4-dihydroxy-5-(hydroxymethyl)furan-2-yl)-5-(1H-indazol-4-yl)pyrimidine-2,4(1H,3H)-dione; 1-((2R,3S,4R,5R)-tetrahydro-3,4-dihydroxy-5-(hydroxymethyl)furan-2-yl)-5-(1H-indol-4-yl)pyrimidine-2,4(1H,3H)-dione; 1-((2R,3S,4R,5R)-tetrahydro-3,4-dihydroxy-5-(hydroxymethyl)furan-2-yl)-5-(1H-indol-5-yl)pyrimidine-2,4(1H,3H)-dione; 1-((2R,3S,4R,5R)-tetrahydro-3,4-dihydroxy-5-(hydroxymethyl)furan-2-yl)-5-(1H-indol-6-yl)pyrimidine-2,4(1H,3H)-dione; 1-((2R,3S,4R,5R)-tetrahydro-3,4-dihydroxy-5-(hydroxymethyl)furan-2-yl)-5-(2-(4-methylpiperazin-1-yl)pyridin-4-yl)pyrimidine-2,4(1H,3H)-dione; 1-((2R,3S,4R,5R)-tetrahydro-3,4-dihydroxy-5-(hydroxymethyl)furan-2-yl)-5-(isoquinolin-4-yl)pyrimidine-2,4(1H,3H)-dione; 1-((2R,3S,4R,5R)-tetrahydro-3,4-dihydroxy-5-(hydroxymethyl)furan-2-yl)-5-(pyridin-3-yl)pyrimidine-2,4(1H,3H)-dione; 1-((2R,3S,4R,5R)-tetrahydro-3,4-dihydroxy-5-(hydroxymethyl)furan-2-yl)-5-(pyridin-4-yl)pyrimidine-2,4(1H,3H)-dione; 2-((5-(1,2,3,4-tetrahydro-1-((2R,3S,4R,5R)-tetrahydro-3,4-dihydroxy-5-(hydroxymethyl)furan-2-yl)-2,4-dioxopyrimidin-5-yl)thiophen-2-yl)methylamino)-3-(1H-indol-3-yl)propanoic acid; 2-((5-(1,2,3,4-tetrahydro-1-((2R,3S,4R,5R)-tetrahydro-3,4-dihydroxy-5-(hydroxymethyl)furan-2-yl)-2,4-dioxopyrimidin-5-yl)thiophen-2-yl)methylamino)-4-methylpentanoic acid; 2-((5-(1,2,3,4-tetrahydro-1-((2R,3S,4R,5R)-tetrahydro-3,4-dihydroxy-5-(hydroxymethyl)furan-2-yl)-2,4-dioxopyrimidin-5-yl)thiophen-2-yl)methylamino)-6-aminohexanoic acid; 2-((5-(1,2,3,4-tetrahydro-1-((2R,3S,4R,5R)-tetrahydro-3,4-dihydroxy-5-(hydroxymethyl)furan-2-yl)-2,4-dioxopyrimidin-5-yl)thiophen-2-yl)methylamino)acetic acid; 5-(1,2,3,4-tetrahydro-1-((2R,3S,4R,5R)-tetrahydro-3,4-dihydroxy-5-(hydroxymethyl)furan-2-yl)-2,4-dioxopyrimidin-5-yl)thiophene-2-carbaldehyde
IC50: 0.163 mM for 1-((2R,3S,4R,5R)-tetrahydro-3,4-dihydroxy-5-(hydroxymethyl)furan-2-yl)-5-(1-methyl-1H-indol-4-yl)pyrimidine-2,4(1H,3H)-dione (pH and temperature not specified in the publication); 0.207 mM for 1-((2R,3S,4R,5R)-tetrahydro-3,4-dihydroxy-5-(hydroxymethyl)furan-2-yl)-5-(1H-indol-4-yl)pyrimidine-2,4(1H,3H)-dione (pH and temperature not specified in the publication); 0.25 mM for 1-((2R,3S,4R,5R)-tetrahydro-3,4-dihydroxy-5-(hydroxymethyl)furan-2-yl)-5-(1H-indol-6-yl)pyrimidine-2,4(1H,3H)-dione (pH and temperature not specified in the publication); 0.284 mM for 2-((5-(1,2,3,4-tetrahydro-1-((2R,3S,4R,5R)-tetrahydro-3,4-dihydroxy-5-(hydroxymethyl)furan-2-yl)-2,4-dioxopyrimidin-5-yl)thiophen-2-yl)methylamino)-3-(1H-indol-3-yl)propanoic acid (pH and temperature not specified in the publication); 1 mM for 1-((2R,3S,4R,5R)-tetrahydro-3,4-dihydroxy-5-(hydroxymethyl)furan-2-yl)-5-(1H-indazol-4-yl)pyrimidine-2,4(1H,3H)-dione (IC50 above 1.0 mM, pH and temperature not specified in the publication); 1 mM for 1-((2R,3S,4R,5R)-tetrahydro-3,4-dihydroxy-5-(hydroxymethyl)furan-2-yl)-5-(1H-indol-5-yl)pyrimidine-2,4(1H,3H)-dione (IC50 above 1.0 mM, pH and temperature not specified in the publication); 1 mM for 1-((2R,3S,4R,5R)-tetrahydro-3,4-dihydroxy-5-(hydroxymethyl)furan-2-yl)-5-(2-(4-methylpiperazin-1-yl)pyridin-4-yl)pyrimidine-2,4(1H,3H)-dione (IC50 above 1.0 mM, pH and temperature not specified in the publication); 1 mM for 1-((2R,3S,4R,5R)-tetrahydro-3,4-dihydroxy-5-(hydroxymethyl)furan-2-yl)-5-(isoquinolin-4-yl)pyrimidine-2,4(1H,3H)-dione (IC50 above 1.0 mM, pH and temperature not specified in the publication); 1 mM for 1-((2R,3S,4R,5R)-tetrahydro-3,4-dihydroxy-5-(hydroxymethyl)furan-2-yl)-5-(pyridin-3-yl)pyrimidine-2,4(1H,3H)-dione (IC50 above 1.0 mM, pH and temperature not specified in the publication); 1 mM for 1-((2R,3S,4R,5R)-tetrahydro-3,4-dihydroxy-5-(hydroxymethyl)furan-2-yl)-5-(pyridin-4-yl)pyrimidine-2,4(1H,3H)-dione (IC50 above 1.0 mM, pH and temperature not specified in the publication); 1 mM for 2-((5-(1,2,3,4-tetrahydro-1-((2R,3S,4R,5R)-tetrahydro-3,4-dihydroxy-5-(hydroxymethyl)furan-2-yl)-2,4-dioxopyrimidin-5-yl)thiophen-2-yl)methylamino)-3-(1H-indol-3-yl)propanoic acid (IC50 above 1.0 mM, pH and temperature not specified in the publication); 1 mM for 2-((5-(1,2,3,4-tetrahydro-1-((2R,3S,4R,5R)-tetrahydro-3,4-dihydroxy-5-(hydroxymethyl)furan-2-yl)-2,4-dioxopyrimidin-5-yl)thiophen-2-yl)methylamino)-4-methylpentanoic acid (IC50 above 1.0 mM, pH and temperature not specified in the publication); 1 mM for 2-((5-(1,2,3,4-tetrahydro-1-((2R,3S,4R,5R)-tetrahydro-3,4-dihydroxy-5-(hydroxymethyl)furan-2-yl)-2,4-dioxopyrimidin-5-yl)thiophen-2-yl)methylamino)-6-aminohexanoic acid (IC50 above 1.0 mM, pH and temperature not specified in the publication); 1 mM for 2-((5-(1,2,3,4-tetrahydro-1-((2R,3S,4R,5R)-tetrahydro-3,4-dihydroxy-5-(hydroxymethyl)furan-2-yl)-2,4-dioxopyrimidin-5-yl)thiophen-2-yl)methylamino)acetic acid (IC50 above 1.0 mM, pH and temperature not specified in the publication); 1 mM for 5-(1,2,3,4-tetrahydro-1-((2R,3S,4R,5R)-tetrahydro-3,4-dihydroxy-5-(hydroxymethyl)furan-2-yl)-2,4-dioxopyrimidin-5-yl)thiophene-2-carbaldehyde (IC50 above 1.0 mM, pH and temperature not specified in the publication)

Miyazaki, T.; Miyashita, R.; Nakamura, S.; Ikegaya, M.; Kato, T.; Park, E.Y. Biochemical characterization and mutational analysis of silkworm Bombyx mori beta-1,4-N-acetylgalactosaminyltransferase and insight into the substrate specificity of beta-1,4-galactosyltransferase family enzymes (2019), Insect Biochem. Mol. Biol., 115, 103254 .
Organisms: Bombyx mori
Natural substrates and products: UDP-alpha-D-galactose + N-acetyl-D-glucosamine -> UDP + N-acetyllactosamine
Substrates and products: the enzyme does not exhibit beta-1,4-galactosyltransferase activity. No activity with 4-nitrophenyl N-acetyl-beta-D-galactosaminide, 4-nitrophenyl beta-D-glucopyranoside, 4-nitrophenyl beta-D-galactopyranoside, 4-nitrophenyl alpha-D-mannopyranoside, GalNAcbeta(1->4)GlcNAcbeta-pNP, and Galbeta(1->4)GlcNAcbeta-pNP; UDP-alpha-D-galactose + 4-nitrophenyl beta-D-glucopyranoside -> ? (0.26% activity compared to 4-nitrophenyl N-acetyl-beta-D-glucosaminide); UDP-alpha-D-galactose + 4-nitrophenyl N-acetyl-beta-D-glucosaminide -> UDP + 4-nitrophenyl N-acetyllactosamine (100% activity); UDP-alpha-D-galactose + GlcNAcbeta(1->2)Manalpha(1->3)GlcNAcbeta(1->2)Manalpha(1->6)Manbeta(1->4)GlcNAc2-PA -> ? (61% activity compared to Manalpha(1->3)GlcNAcbeta(1->2)Manalpha(1->6)Manbeta(1->4)GlcNAc2-PA); UDP-alpha-D-galactose + GlcNAcbeta(1->2)Manalpha(1->3)Manalpha(1->6)Manbeta(1->4)GlcNAc2-PA -> ? (50% activity compared to Manalpha(1->3)GlcNAcbeta(1->2)Manalpha(1->6)Manbeta(1->4)GlcNAc2-PA); UDP-alpha-D-galactose + GlcNAcbeta(1->3)GalNAcalpha-pNP -> ? (32% activity compared to 4-nitrophenyl N-acetyl-beta-D-glucosaminide); UDP-alpha-D-galactose + Manalpha(1->3)GlcNAcbeta(1->2)Manalpha(1->6)Manbeta(1->4)GlcNAc2-PA -> ? (100% activity)
Metals and ions: Mn2+ (100% activity at 1 mM)
Inhibitors (-): Ca2+ (less than 4% activity in the presence of Ca2+ions); Co2+ (less than 4% activity in the presence of Co2+ions); Mg2+ (less than 4% activity in the presence of Mg2+ions)
Post-translational modification: glycoprotein (the enzyme has 10 N-glycosylation sites)
pH optimum: 6
Temperature optimum: 37 °C

Song, H.B.; He, M.; Cai, Z.P.; Huang, K.; Flitsch, S.L.; Liu, L.; Voglmeir, J. UDP-glucose 4-epimerase and ?-1,4-galactosyltransferase from the oyster Magallana gigas as valuable biocatalysts for the production of galactosylated products (2018), Int. J. Mol. Sci., 19, 1600 .
Organisms: Crassostrea gigas
Substrates and products: UDP-alpha-D-galactose + 4-nitrophenyl xylose -> UDP + 4-nitrophenyl Xylbeta(1->4)Gal
Metals and ions: Mn2+ (1 mM used in assay conditions)
Subunits: x * 38000, SDS-PAGE; x * 37800, calculated from amino acid sequence
Cloning: expressed in Escherichia coli BL21(DE3) cells
Purification: Ni-NTA column chromatography

Cui, C.; Chen, X.; Liu, Y.; Cao, B.; Xing, Y.; Liu, C.; Yang, F.; Li, Y.; Yang, T.; Hua, L.; Tian, M.; Wei, Y.; Gong, Y.; Jiang, J. beta1,4-Galactosyltransferase V activates Notch1 signaling in glioma stem-like cells and promotes their transdifferentiation into endothelial cells (2018), J. Biol. Chem., 293, 2219-2230 .
Organisms: Homo sapiens
Natural substrates and products: UDP-alpha-D-galactose + N-acetyl-D-glucosamine -> UDP + N-acetyllactosamine
Function: malfunction (short hairpin RNA-mediated enzyme knockdown inhibits the tumorigenesis of glioma stem-like cells and reduces their transdifferentiation into endothelial cells); physiological function (the enzyme promotes glioma cell growth. Enzyme overexpression increases glioma stem-like cell transdifferentiation into endothelial cells. The enzyme stimulates transdifferentiation of glioma stem-like cells into endothelial cells by activating Notch1 signaling)
Source tissue: GBM cell
Variants: Y268G/W294G (inactive)
Subunits: x * 50000, SDS-PAGE

Morokuma, D.; Xu, J.; Hino, M.; Mon, H.; Merzaban, J.S.; Takahashi, M.; Kusakabe, T.; Lee, J.M. Expression and Characterization of human beta-1,4-galactosyltransferase 1 (beta4GalT1) using silkworm-baculovirus expression system (2017), Mol. Biotechnol., 59, 151-158 .
Organisms: Homo sapiens
Substrates and products: UDP-alpha-D-glucose + N-acetyl-alpha-D-glucosamine -> UDP + N-acetyllactosamine
Metals and ions: Ca2+ (10 mM used in assay conditions); Mn2+ (10 mM used in assay conditions)
Post-translational modification: glycoprotein (the enzyme is is N-glycosylated and without mucin-type glycosylation)
Subunits: x * 40000-42000, C- or N-tagged enzyme, SDS-PAGE
Cloning: expressed in a silkworm-baculovirus expression vector system
Purification: nickel affinity column chromatography and Strep-Tactin affinity chromatography

Wei, H.; Xu, L.; Li, C.; Liu, L.; Ng, D.M.; Haleem, M.; Jiang, L.; Sun, N.; Ling, Q.; Ma, S.; Zhang, L.; Wang, Q.; Tao, T. SSeCKS promoted lipopolysaccharide-sensitized astrocytes migration via increasing beta-1,4-galactosyltransferase-I activity (2019), Neurochem. Res., 44, 839-848 .
Organisms: Rattus norvegicus
Natural substrates and products: UDP-alpha-D-galactose + N-acetyl-D-glucosamine -> UDP + N-acetyllactosamine
Function: malfunction (enzyme knockdown can inhibit astrocytes migration with and without lipopolysaccharide)
Localisation: Golgi apparatus
Source tissue: astrocyte

Harrus, D.; Khoder-Agha, F.; Peltoniemi, M.; Hassinen, A.; Ruddock, L.; Kellokumpu, S.; Glumoff, T. The dimeric structure of wild-type human glycosyltransferase B4GalT1 (2018), PLoS ONE, 13, e0205571 .
Organisms: Homo sapiens
Natural substrates and products: UDP-alpha-D-galactose + N-acetyl-D-glucosamine -> UDP + N-acetyllactosamine
Substrates and products: UDP-alpha-D-galactose + ovalbumin -> UDP + ?
Metals and ions: Mn2+ (5 mM used in assay conditions)
KM: 0.0455 mM for UDP-alpha-D-galactose (at pH 6.3 and 37°C)
kcat: 0.059 s-1 for UDP-alpha-D-galactose (at pH 6.3 and 37°C)
Localisation: Golgi apparatus
Variants: D315A (the mutant shows about 90% of wild type activity); H343A (the mutant shows about 3% of wild type activity); M340E (the mutant shows about 85% of wild type activity); M340H (the mutant shows about 10% of wild type activity)
Subunits: homodimer (2 * 36300, SDS-PAGE)
Molecular weight: 72600 Da (gel filtration)
Crystal structure: hanging drop vapor diffusion method, using 0.2 M potassium nitrate, 20% (w/v) PEG 3350
Cloning: expressed in Escherichia coli BL21(DE3) cells
Purification: Bio-Scale mini profinity nickel cartridge chromatography and Superdex S200 gel filtration

Enzyme: EC 2.4.1.90: N-acetyllactosamine synthase.
Ramakrishnan 2013, Protein: B4GALT1 (P08037)
Ramakrishnan 2013, Names used: beta1,4-galactosyltransferase I; beta4GalT1
Chatterjee 2019, Names used: B4GalT5; beta-1,4-galactosyltransferase-V; beta-1,4-GalT-V; lactosylceramide synthase; UDP-Gal:betaGlcNAc beta-1,4-galactosyltransferase, polypeptide 5
Jiang 2017, Names used: beta-1,4-galactosyltransferase; beta-1,4-GalT
Chen 2017, Names used: beta1,4-galactosyltransferase; beta4GalT1
Jiang 2016, Names used: beta-1,4-galactosyltransferase; beta-1,4-GalT
Miyazaki 2019, Protein: Bm_Bre4 (G1UHW5)
Miyazaki 2019, Names used: beta-1,4-N-acetylgalactosaminyltransferase; GalNAcT
Song 2018, Protein: K1QT40
Song 2018, Names used: beta-1,4-galactosyltransferase; GalT7
Cui 2018, Names used: beta1,4-galactosyltransferase V; beta1,4GalTV
Morokuma 2017, Names used: beta-1,4-galactosyltransferase 1; beta4GalT1
Wei 2019, Names used: beta-1,4-galactosyltransferase-I; beta-1,4-GalT-I
Harrus 2018, Names used: B4GALT1; beta-1,4-galactosyltransferase 1